Organism: Homo sapiens
Source: UniProt tissue, tissue

Members (118):
- ABCC6, ABCG8, ACTL7A, ADAM11, ADAM22, ADAMTS6, ANGPT4, ANK3, APC, ARHGAP32, ARHGAP44, ARL6IP4, ATL1, ATP2B2, ATP7B, B4GALNT3, BCL2A1, BLTP1, C1QL3, CAPN13, CCDC134, CCNB3, CDH11, CDH4, CHEK2, CHST10, CHST4, CHST5, CNTN5, CRTC1, CRYAB, ENTPD5, EPHB6, FAM163A, FBN2, FEM1B, FEM1C, FEZF1, FKBP5, GALNT10, GALNTL5, GGPS1, GLYCAM1, GPBAR1, GPR156, GPR83, GPRC6A, GSC2, HMGN2P46, HSF4
- HSPB7, HUWE1, IBTK, ITGB1BP2, JAK3, JAKMIP3, KCNH1, KCNMB2, KCNMB4, KLHL31, LIPN, LMO1, LMOD2, LRRC26, LUM, LVRN, LXN, MACIR, MAP2K3, MAP2K4, MAP3K4, MBNL1, MEPCE, MRAP2, NEXMIF, NRDC, NTNG1, NTRK2, OR51E1, OXER1, PALS2, PAPOLG, PARD6B, PCOTH, PFDN5, PHF21A, PLA2G4D, PPP2R3C, PREX1, RAB11FIP4, RETN, RNASE1, RNF125, RNF6, SHC3, SLC17A1, SLC25A2, SLC26A4, SLC52A1, SLC52A2
- SPATA8, SPECC1, TAAR8, TLR2, TM9SF1, TPP1, TRIM22, TRIM37, TTLL5, TUBB4A, TYRO3, UNC93B1, USP15, VSIR, XG, XRRA1, ZBTB18, ZPLD1

Category: Other tissues